RHEA:66924: poly[(R)-3-hydroxyalkanoate] polymerase

Enzyme classification: EC 2.3.1.304, poly[(R)-3-hydroxyalkanoate] polymerase
Equation: [(R)-3-hydroxyalkanoate](n) + a (3R)-3-hydroxyacyl-CoA = [(R)-3-hydroxyalkanoate](n+1) + CoA
Left side:
- [(R)-3-hydroxyalkanoate](n): POLYMER:17146; formula HO(C3H3O2R)n, charge (-1)(0)n; polymer of CHEBI:167457
- a (3R)-3-hydroxyacyl-CoA [(R)-3-hydroxyacyl-CoA(4−)]: CHEBI:57319; formula C24H35N7O18P3SR, charge -4; SMILES [1*][C@@H](O)CC(=O)SCCNC(=O)CCNC(=O)[C@H](O)C(C)(C)COP(=O)([O-])OP(=O)([O-])OC[C@H]1O[C@@H](n2cnc3c(N)ncnc32)[C@H](O)[C@@H]1OP(=O)([O-])[O-]
Right side:
- [(R)-3-hydroxyalkanoate](n+1): POLYMER:17147; formula HO(C3H3O2R)n+1, charge (-1)(0)n+1; polymer of CHEBI:167457
- CoA [coenzyme A(4−)]: CHEBI:57287; formula C21H32N7O16P3S, charge -4; SMILES CC(C)(COP(=O)([O-])OP(=O)([O-])OC[C@H]1O[C@@H](n2cnc3c(N)ncnc32)[C@H](O)[C@@H]1OP(=O)([O-])[O-])[C@@H](O)C(=O)NCCC(=O)NCCS
Status: approved, chemically balanced.
Cross-references: KEGG R12791
General form of 1 reaction(s):
- (3R)-3-hydroxybutanoyl-CoA + [(3R)-hydroxybutanoate](n) = [(3R)-hydroxybutanoate](n+1) + CoA (RHEA:15405)

Literature: PMID:28884324, PMID:7957260, PMID:2078525, PMID:10880359, PMID:23238264, PMID:9888824, PMID:11170423
